fenamidone
Homo sapiens, Comparative Toxicogenomics Database, MeSH C540355

Effects on cell and tissue processes:
- fenamidone affects ATP metabolic process, in Hep G2 Cells, Cytoplasm (PMID 34642769)
- [fenamidone affects ATP metabolic process] which results in decreased abundance of Adenosine Triphosphate, in Hep G2 Cells, Cytoplasm (PMID 34642769)
- fenamidone results in decreased cell population proliferation, in Hep G2 Cells (PMID 34642769)
- fenamidone results in decreased cellular metabolic process, in Kidney, Cell Line, Transformed (PMID 32607615)
- fenamidone results in decreased cellular respiration, in Kidney, Cell Line, Transformed (PMID 32607615)
- fenamidone results in decreased cellular respiration, in Hep G2 Cells (PMID 32607615)
- fenamidone results in decreased cellular respiration, in Neurons, Cell Line, Transformed, Mitochondria (PMID 33512557)
- fenamidone results in increased cellular response to DNA damage stimulus, in Spleen, Lymphocytes, Cell Line (PMID 19591892)
- fenamidone results in increased cellular response to DNA damage stimulus, in HCT116 Cells (PMID 19591892)
- fenamidone results in increased glycolytic process, in Kidney, Cell Line, Transformed (PMID 32607615)
- fenamidone results in increased glycolytic process, in Hep G2 Cells (PMID 32607615)
- fenamidone affects regulation of mitochondrial membrane potential, in Hep G2 Cells, Mitochondria (PMID 32607615, 34642769)
